EC 1.2.1.84: alcohol-forming fatty acyl-CoA reductase (NADPH)

Class: Oxidoreductases (EC 1.-.-.-) > Acting on the aldehyde or oxo group of donors (EC 1.2.-.-) > With NAD(+) or NADP(+) as acceptor (EC 1.2.1.-)
Reaction catalysed:
- a long-chain fatty acyl-CoA + 2 NADPH + 2 H(+) = a long-chain primary fatty alcohol + 2 NADP(+) + CoA
Rhea reactions: hexadecanoyl-CoA + 2 NADPH + 2 H(+) = hexadecan-1-ol + 2 NADP(+) + CoA (RHEA:36315); octadecanoyl-CoA + 2 NADPH + 2 H(+) = octadecan-1-ol + 2 NADP(+) + CoA (RHEA:36319); a long-chain fatty acyl-CoA + 2 NADPH + 2 H(+) = a long-chain primary fatty alcohol + 2 NADP(+) + CoA (RHEA:52716)
Comments:
- The enzyme has a wide distribution and is found in bacteria, plants, fungi, and animals.
- The alcohol is formed by a four-electron reduction of fatty acyl-CoA.
- Although the reaction proceeds through an aldehyde intermediate, a free aldehyde is not released.
- Enzymes from different sources vary in their chain-length preference.
- cf. EC 1.2.1.108.

Swiss-Prot proteins (21 in 10 organisms):
- Arabidopsis thaliana (Mouse-ear cress): FAR1 (Q39152), FAR2 (Q08891), FAR3 (Q93ZB9), FAR4 (Q9LXN3), FAR5 (Q0WRB0), FAR6 (B9TSP7), FAR8 (Q1PEI6)
- Bos taurus (Bovine): FAR2 (Q0P5J1)
- Drosophila melanogaster (Fruit fly): CG5065 (A1ZAI5), CG8303 (A1ZAI3), CG8306 (Q960W6), wat (Q8MS59)
- Gallus gallus (Chicken): FAR1 (Q5ZM72)
- Homo sapiens (Human): FAR1 (Q8WVX9), FAR2 (Q96K12)
- Mus musculus (Mouse): Far1 (Q922J9), Far2 (Q7TNT2)
- Pongo abelii (Sumatran orangutan) (Pongo pygmaeus abelii): FAR1 (Q5R834)
- Rattus norvegicus (Rat): Far1 (Q66H50)
- Simmondsia chinensis (Jojoba) (Buxus chinensis): Q9XGY7
- Xenopus laevis (African clawed frog): far1 (Q7ZXF5)
